Text mining of the figure suggests these Homo sapiens genes: MST1, SAV1, LATS1, LATS2, MOB1A, MOB1B, CAV1, CAVIN1, TEAD1, TEAD2, TEAD4, TEAD3
Text mining of the figure suggests these Mus musculus genes: Mst1, Sav1, Lats1, Lats2, Mob1a, Mob1b, Cav1, Cavin1, Tead1, Tead2, Tead4, Tead3, ap, Apk

Paper: The Hippo Pathway Regulates Caveolae Expression and Mediates Flow Response via Caveolae. Valentina Rausch, et al. Curr Biol. 2019 Jan 21;29(2):242-255.e6. PMC6345631, GA1
Pathway figure: Hippo Pathway Regulates Caveolae Expression and Mediates Flow Response via Caveolae
